Curated chemical-gene interactions, Comparative Toxicogenomics Database
Organism: Homo sapiens

The compound affects the localization of protein:
- AR (PMID 28478275)

Interactions in context:
- [the compound co-treated with Rosiglitazone co-treated with 1-Methyl-3-isobutylxanthine co-treated with INS protein] results in increased expression of and results in increased secretion of ADIPOQ protein (PMID 29782964)
- the compound inhibits the reaction [[Dexamethasone co-treated with Rosiglitazone co-treated with 1-Methyl-3-isobutylxanthine co-treated with INS protein] results in increased expression of and results in increased secretion of ADIPOQ protein] (PMID 29782964)
- the compound binds to and results in increased activity of AR protein (PMID 28478275)
- the compound inhibits the reaction [[6-fluorotestosterone co-treated with Norgestrel] binds to and results in increased activity of AR protein] (PMID 33049310)
- the compound binds to and results in decreased activity of ESR1 protein (PMID 33049310)
- [the compound co-treated with Rosiglitazone co-treated with 1-Methyl-3-isobutylxanthine co-treated with INS protein] results in increased expression of FABP4 protein (PMID 29782964)
- the compound binds to and results in increased activity of NR1I2 protein (PMID 33049310)
- the compound binds to and results in increased activity of THRB protein (PMID 33049310)

Effects on cell and tissue processes:
- [the compound co-treated with Rosiglitazone co-treated with 1-Methyl-3-isobutylxanthine co-treated with INS protein] results in increased positive regulation of fat cell differentiation, in Subcutaneous Fat, Stem Cells, Cells, Cultured (PMID 29782964)
- [the compound co-treated with Rosiglitazone co-treated with 1-Methyl-3-isobutylxanthine co-treated with INS protein] results in increased positive regulation of lipid storage, in Subcutaneous Fat, Stem Cells, Cells, Cultured (PMID 29782964)
- Mifepristone inhibits the reaction [[the compound co-treated with Rosiglitazone co-treated with 1-Methyl-3-isobutylxanthine co-treated with INS protein] results in increased positive regulation of lipid storage], in Subcutaneous Fat, Stem Cells, Cells, Cultured (PMID 29782964)

Compound: Melengestrol Acetate (MeSH D008552)
